Functions of Viroporins in the Viral Life Cycle and Their Regulation of Host Cell Responses
Functions of Viroporins in the Viral Life Cycle and Their Regulation of Host Cell Responses. Xiaoyan Xia, et al. Front Immunol. 2022;13:890549. PMC9202500, F4

Viroporins regulate autophagy. Autophagy can be regulated by the PI3K-AKT-mTOR signaling pathway and the AMPK-TSC1/2-mTOR signaling pathway. Viroporins can regulate autophagy by regulating upstream signaling cascades, interfering with the formation of autophagosomes to activate, inhibit autophagy and fuse with lysosomes, and interact with key molecules of autophagy.

Candidate Homo sapiens genes, from OCR of the figure and alias matching: MTOR, ULK1, ATG5, IGF1R
Candidate Mus musculus genes, from OCR of the figure and alias matching: Mtor, Ulk1, Atg5, Pv, Igf1r
